A biochemical reaction

## Equation
3-Carboxy-2,5-dihydro-5-oxofuran-2-acetate <=> 3-Carboxy-cis,cis-muconate

## Compounds
- 3-Carboxy-cis,cis-muconate (C01163, C7H6O6)
- 3-Carboxy-2,5-dihydro-5-oxofuran-2-acetate (C04553, C7H6O6)

## Substrate-product pairs
- 3-Carboxy-cis,cis-muconate / 3-Carboxy-2,5-dihydro-5-oxofuran-2-acetate (RC00903)

## Pathways
- Benzoate degradation (map00362)
- Microbial metabolism in diverse environments (map01120)

Name of this reaction: 3-carboxy-2,5-dihydro-5-oxofuran-2-acetate lyase (decyclizing)
KEGG reaction R03308

## Enzymes
- carboxy-cis,cis-muconate cyclase (EC 5.5.1.5)

## Orthologs
- carboxy-cis,cis-muconate cyclase (CMLE, K14334)

## Cross-references
- RHEA: 14980
